MNXR146633: UDP-N-acetylmuramoyl-L-alanyl-D-glutamate:L-lysine gamma-ligase (ADP-forming)

Reaction: UDP-N-acetyl-alpha-D-muramoyl-L-alanyl-gamma-D-glutamyl-L-lysine (MNXM1108472) + H(+) (MNXM1) + ADP (MNXM40333) + phosphate (MNXM9) = L-lysine (MNXM1364268) + ATP (MNXM3) + UDP-N-acetyl-alpha-D-muramoyl-L-alanyl-D-glutamate (MNXM741611)
Mass and charge balanced.
Compounds:
- UDP-N-acetyl-alpha-D-muramoyl-L-alanyl-gamma-D-glutamyl-L-lysine (MNXM1108472; chebi:83903), C34H52N7O24P2, charge -3, SMILES CC(=O)N[C@H]1[C@@H](OP(=O)([O-])OP(=O)([O-])OC[C@H]2O[C@@H](N3C=CC(=O)NC3=O)[C@H](O)[C@@H]2O)O[C@H](CO)[C@@H](O)[C@@H]1O[C@H](C)C(=O)N[C@@H](C)C(=O)N[C@H](CCC(=O)N[C@@H](CCCC[NH3+])C(=O)[O-])C(=O)[O-]
- H(+) (MNXM1; mnx:PROTON), H, charge 1, SMILES [H+]
- ADP (MNXM40333; chebi:456216), C10H12N5O10P2, charge -3, SMILES NC1=NC=NC2=C1N=CN2[C@@H]1O[C@H](COP(=O)([O-])OP(=O)([O-])[O-])[C@@H](O)[C@H]1O
- phosphate (MNXM9; chebi:43474), HO4P, charge -2, SMILES [H]OP(=O)([O-])[O-]
- L-lysine (MNXM1364268; chebi:32551), C6H15N2O2, charge 1, SMILES [NH3+]CCCC[C@H]([NH3+])C(=O)[O-]
- ATP (MNXM3; chebi:30616), C10H12N5O13P3, charge -4, SMILES NC1=NC=NC2=C1N=CN2[C@@H]1O[C@H](COP(=O)([O-])OP(=O)([O-])OP(=O)([O-])[O-])[C@@H](O)[C@H]1O
- UDP-N-acetyl-alpha-D-muramoyl-L-alanyl-D-glutamate (MNXM741611; chebi:83900), C28H39N5O23P2, charge -4, SMILES CC(=O)N[C@H]1[C@@H](OP(=O)([O-])OP(=O)([O-])OC[C@H]2O[C@@H](N3C=CC(=O)NC3=O)[C@H](O)[C@@H]2O)O[C@H](CO)[C@@H](O)[C@@H]1O[C@H](C)C(=O)N[C@@H](C)C(=O)N[C@H](CCC(=O)[O-])C(=O)[O-]
EC numbers: 6.3.2.7 (UDP-N-acetylmuramoyl-L-alanyl-D-glutamate--L-lysine ligase)

The same reaction in each source database:
- KEGG R02786 (UDP-N-acetylmuramoyl-L-alanyl-D-glutamate:L-lysine gamma-ligase (ADP-forming); UDP-N-acetylmuramoyl-L-alanyl-D-glutamate:L-lysine ligase (ADP-forming)): ATP + UDP-N-acetylmuramoyl-L-alanyl-D-glutamate + L-Lysine <=> ADP + Orthophosphate + UDP-N-acetylmuramoyl-L-alanyl-gamma-D-glutamyl-L-lysine
- MetaCyc 6.3.2.7-RXN: UDP-N-acetyl-alpha-D-muramoyl-L-alanyl-D-glutamate + L-lysine + ATP => H+ + phosphate + UDP-N-acetyl-alpha-D-muramoyl-L-alanyl-gamma-D-glutamyl-L-lysine + ADP
- Rhea 17969: UDP-N-acetyl-alpha-D-muramoyl-L-alanyl-D-glutamate + L-lysine + ATP = UDP-N-acetyl-alpha-D-muramoyl-L-alanyl-gamma-D-glutamyl-L-lysine + ADP + phosphate + H(+)
- SABIO-RK 2661: ATP + L-Lysine + UDP-N-acetylmuramoyl-L-alanyl-D-glutamate = ADP + Phosphate + UDP-N-acetylmuramoyl-L-alanyl-gamma-D-glutamyl-L-lysine
- ModelSEED rxn02010 (UDP-N-acetylmuramoyl-L-alanyl-D-glutamate:L-lysine ligase; UAAGLS2; UDP-N-acetylmuramoyl-L-alanyl-D-glutamyl-L-lysine synthetase (gamma-glutamate)): ATP + L-Lysine + UDP-N-acetylmuramoyl-L-alanyl-D-glutamate = ADP + Phosphate + H+ + UDP-N-acetylmuramoyl-L-alanyl-gamma-D-glutamyl-L-lysine
